Probable HTH-type transcriptional regulator YgaV (ygaV, b2667, UniProt P77295)

Organism: Escherichia coli K-12 MG1655
General function: transcription, DNA-templated
Specific function: Functions as transcription repressor.

Gene Ontology
Function: DNA binding; negative regulation of transcription, DNA-templated; sequence-specific DNA binding transcription factor activity; transcription, DNA-templated